Relations of Homo sapiens L-methionine zwitterion in HumanCyc, through Pathway Commons
The pairs below are inferred automatically from reactions and complexes. Any citations are for those, not for the pair itself.

L-methionine zwitterion is produced from acetyl-CoA(4-); hydrogen donor.
L-methionine zwitterion is used to produce L-methionine (R)-S-oxide zwitterion; L-methionine (S)-S-oxide zwitterion; L-methionine S-oxide.
L-methionine zwitterion reacts with hydrogen peroxide [PMID 20259080, 23648414].